EXOSC10 (exosome component 10)
Signalling relations curated in SPIKE. Organism: Homo sapiens.

- Interacts with: LSM2 (Y2H) [PMID 15231747, 17145710]; NOMO2 (Y2H) [PMID 15231747]; CIB1 (Y2H) [PMID 17145710]; SSRP1 (Y2H) [PMID 15231747, 17145710]; MPHOSPH6 (Y2H) [PMID 17145710]; USP21 (Y2H) [PMID 15231747, 17145710]; EXOSC10 (Y2H) [PMID 15231747]; EXOSC10 (Y2H) [PMID 15231747]; FERMT3 (Y2H) [PMID 15231747]; RPE (Y2H) [PMID 17145710]; MAP4K4 [PMID 14743216]; SKIC2 (Y2H) [PMID 15231747, 17145710]; MAP3K14 (Y2H) [PMID 14743216, 17145710]; NOMO1 (IP) [PMID 16713569]; SCRIB (Y2H) [PMID 15231747, 17145710]; PTGES2 (Y2H) [PMID 15231747]; EXOSC8 (Y2H) [PMID 15231747, 17145710]; EXOSC7 (Y2H) [PMID 15231747, 17145710]; TOX4 (IP) [PMID 16713569]; LSM8 (Y2H) [PMID 17145710]; UPF2 (Y2H) [PMID 15231747]; PALS2 (Y2H) [PMID 15231747]; EXOSC4 (Y2H) [PMID 15231747, 17145710]; EXOSC5 (Y2H) [PMID 15231747, 17145710]; DXO (Y2H) [PMID 15231747]
- Interacts with: EIF3M (Y2H) [PMID 15231747]; CHPF (Y2H) [PMID 15231747]; XRN2 (Y2H) [PMID 17145710]; TARDBP (Y2H) [PMID 17145710]; FOXRED1 (Y2H) [PMID 15231747, 17145710]; RUVBL2 (Y2H) [PMID 15231747, 17145710]; DIS3 (Y2H) [PMID 15231747]; ABHD14B (Y2H) [PMID 15231747]